ADP-L-glycero-beta-D-manno-heptose biosynthesis in Trichlorobacter lovleyi (strain ATCC BAA-1151 / DSM 17278 / SZ) (Geobacter lovleyi)

Class: Nucleotide-sugar biosynthesis

Sub-pathway: ADP-L-glycero-beta-D-manno-heptose from D-glycero-beta-D-manno-heptose 7-phosphate
Step 1 of 4: Bifunctional protein HldE, gene hldE (Glov_0977), UniProt B3E5M9, EC 2.7.1.167, 2.7.7.70
  D-glycero-beta-D-manno-heptose 7-phosphate + ATP = D-glycero-beta-D-manno-heptose 1,7-bisphosphate + ADP + H(+) [RHEA:27473]
  D-glycero-beta-D-manno-heptose 1-phosphate + ATP + H(+) = ADP-D-glycero-beta-D-manno-heptose + diphosphate [RHEA:27465]
  Evidence for the pathway: by sequence model
Step 3 of 4: Bifunctional protein HldE, gene hldE (Glov_0977), UniProt B3E5M9, EC 2.7.1.167, 2.7.7.70
  D-glycero-beta-D-manno-heptose 7-phosphate + ATP = D-glycero-beta-D-manno-heptose 1,7-bisphosphate + ADP + H(+) [RHEA:27473]
  D-glycero-beta-D-manno-heptose 1-phosphate + ATP + H(+) = ADP-D-glycero-beta-D-manno-heptose + diphosphate [RHEA:27465]
  Function: Catalyzes the phosphorylation of D-glycero-D-manno-heptose 7-phosphate at the C-1 position to selectively form D-glycero-beta-D-manno-heptose-1,7-bisphosphate.
  Function: Catalyzes the ADP transfer from ATP to D-glycero-beta-D-manno-heptose 1-phosphate, yielding ADP-D-glycero-beta-D-manno-heptose.
  Evidence for the pathway: by sequence model
